Curated chemical-gene interactions, Comparative Toxicogenomics Database
Organism: Homo sapiens

The compound results in increased expression of mRNA:
- ATF4, DDIT3, GCLC, HMOX1, NFE2L2, PPP1R15A (PMID 25331497)
- AREG, HBEGF (PMID 16470170)
- CYP26A1 (PMID 17526768)
- PPARGC1A (PMID 23056435)

The compound binds to protein:
- ALB (PMID 17217919)

The compound results in decreased expression of mRNA:
- BTC (PMID 16470170)

The compound results in increased activity of protein:
- CASP3 (PMID 25331497)

The compound results in increased expression of protein:
- HSPA5 (PMID 25331497)

The compound results in increased cleavage of protein:
- PARP1 (PMID 25331497)

Interactions in context:
- ADH1B protein results in increased metabolism of the compound (PMID 17279314)
- AKR1B1 protein results in increased reduction of the compound (PMID 19014918)
- AKR1B10 protein results in increased metabolism of the compound (PMID 21329680)
- AKR1B10 protein results in increased reduction of the compound (PMID 19014918)
- AKR1C3 protein results in increased reduction of the compound (PMID 23261716)
- ALDH1A1 protein affects the metabolism of [RBP1 protein binds to the compound] (PMID 10559215)
- ALDH1A1 protein binds to and results in increased oxidation of the compound (PMID 23220587)
- [ALDH1A1 protein co-treated with NAD] results in increased oxidation of the compound (PMID 10559215)
- ALDH1A3 protein results in increased oxidation of the compound (PMID 17526768)
- [ALDH2 protein co-treated with NAD] results in increased oxidation of the compound (PMID 10559215)
- ALDH2 protein results in increased metabolism of the compound (PMID 11744614)
- [the compound co-treated with Dihydrotestosterone] results in increased expression of CYP26A1 mRNA (PMID 17526768)
- RDH12 protein results in increased metabolism of the compound (PMID 16269441)
- RPE65 protein results in increased chemical synthesis of the compound (PMID 16828753)
- SDR16C5 protein results in increased chemical synthesis of the compound (PMID 27793605)
- SDR16C5 protein results in increased reduction of the compound (PMID 18926804)

Effects on cell and tissue processes:
- the compound results in decreased calcium-dependent phospholipase A2 activity, in Synovial Fluid (PMID 3218613)
- the compound results in decreased calcium-dependent phospholipase A2 activity, in Blood Platelets (PMID 3218613)
- the compound results in decreased calcium-dependent phospholipase A2 activity, in Plasma (PMID 3218613)
- the compound results in decreased calcium-dependent phospholipase A2 activity, in Neutrophils (PMID 3218613)
- the compound results in increased negative regulation of cell population proliferation, in Retinal Pigment Epithelium, Cell Line (PMID 33894213)
- sulforaphane inhibits the reaction [the compound results in increased negative regulation of cell population proliferation], in Retinal Pigment Epithelium, Cell Line (PMID 33894213)
- Acetylcysteine inhibits the reaction [the compound results in increased positive regulation of apoptotic process], in Retinal Pigment Epithelium (PMID 25331497)
- salubrinal inhibits the reaction [the compound results in increased positive regulation of apoptotic process], in Retinal Pigment Epithelium (PMID 25331497)
- the compound results in increased positive regulation of cell death, in Retinal Pigment Epithelium, Cell Line (PMID 27751755)
- the compound results in decreased positive regulation of mitochondrial membrane potential, in Retinal Pigment Epithelium, Cell Line (PMID 27751755)
- [the compound results in increased abundance of Reactive Oxygen Species] which results in increased positive regulation of oxidative stress-induced intrinsic apoptotic signaling pathway, in Retinal Pigment Epithelium (PMID 25331497)
- the compound results in increased positive regulation of oxidative stress-induced intrinsic apoptotic signaling pathway, in Retinal Pigment Epithelium (PMID 25331497)
- the compound results in increased positive regulation of reactive oxygen species biosynthetic process, in Retinal Pigment Epithelium, Cell Line (PMID 27751755)

Compound: Retinaldehyde (MeSH D012172)
